LCB5 (Sphingoid long chain base kinase 5, Q06147), Saccharomyces cerevisiae S288c

Lipid metabolism enzyme curated in SwissLipids (SLP:000000110). Curated reactions: 2.

- 4-hydroxysphinganine + ATP => phytosphingosine 1-phosphate + H+ + ADP [RHEA:33564]
- sphinganine + ATP => ADP + sphinganine 1-phosphate + H+ [RHEA:15466]